Reaction: UDP-D-galactose + VI2Fuc-nLc6 <=> UDP + G00083
KEGG reaction R06190

[Equation]
UDP-D-galactose + VI2Fuc-nLc6 <=> UDP + G00083

[Pathways]
- Glycosphingolipid biosynthesis - lacto and neolacto series (map00601)

[Enzymes]
- fucosylgalactoside 3-alpha-galactosyltransferase (EC 2.4.1.37)

[Orthologs]
- histo-blood group ABO system transferase (ABO, K00709): human ABO
